Organism: Bacillus subtilis 168
Source: SubtiWiki

Genes in order:
1. bsrA (BSU_misc_RNA_41): 6S RNA
2. recQ (BSU_19220): ATP-dependent DNA helicase
3. yocH (BSU_19210): peptidoglycan hydrolase

Operon: bsrA to yocH operon
